# Mediator complex

Organism: Mus musculus
Source: CORUM
Purification: chromatography technologies; anti bait coimmunoprecipitation
Reference: PMID 9671713

Regulation of transcription by RNA polymerase II (Pol II) is controlled by specific combinations of sequence-specific, DNA binding regulatory transcription factors (TFs) bound to a gene's promoter and enhancer regions. These TFs interact with several multiprotein complexes that remodel the chromatin context of the promoter, integrate signals from multiple TFs to control the frequency of transcription initiation, and regulate the efficiency of transcription elongation. One such complex is the Mediator, an ~2-megadalton complex of 20 to 30 subunits that is believed to function as a molecular bridge by simultaneously interacting with both DNA-bound TFs and Pol II. The mouse mediator complex binds to the RNA polymerase II C-terminal domain (CTD) and stimulates phosphorylation of the CTD by TFIIH. Several identical subunits appear in protein complexes like DRIP/ARC, CRSP, NAT, PC2, SMCC and Mediator, indicating that unique classes of transcription activators may share common sets or subsets of cofactors.

Subunits (9):
- Brd4 (bromodomain containing 4): Fsh-like protein
- Med14 (mediator complex subunit 14): Mediator of RNA polymerase II transcription subunit 14
- Med16 (mediator complex subunit 16): Mediator of RNA polymerase II transcription subunit 16
- Med17 (mediator complex subunit 17): Mediator of RNA polymerase II transcription subunit 17
- Med20 (mediator complex subunit 20): Mediator of RNA polymerase II transcription subunit 20
- Med21 (mediator complex subunit 21): Mediator of RNA polymerase II transcription subunit 21
- Med4 (mediator complex subunit 4): Mediator of RNA polymerase II transcription subunit 4
- Med6 (mediator complex subunit 6): Mediator of RNA polymerase II transcription subunit 6
- Med7 (mediator complex subunit 7): Mediator of RNA polymerase II transcription subunit 7

Synonyms: Mediator of transcriptional regulation
Functions: mRNA transcription; regulation of RNA biosynthetic process; regulation of transcription, DNA-templated; protein binding; regulation of sequence-specific DNA binding transcription factor activity; nucleus
